KCNN1 (Homo sapiens): relations recorded in PhosphoSitePlus

KCNN1 has its phosphorylation controlled by EGFR [PMID 23496660].